Monensin
Mus musculus, Comparative Toxicogenomics Database, MeSH D008985

Interactions in context:
- Monensin inhibits the reaction [[Ketamine results in increased cleavage of APP protein] which results in increased abundance of amyloid beta-protein (1-40)] (PMID 35378374)
- Monensin inhibits the reaction [[Ketamine results in increased cleavage of APP protein] which results in increased abundance of amyloid beta-protein (1-42)] (PMID 35378374)

Effects on cell and tissue processes:
- Monensin inhibits the reaction [Amiloride inhibits the reaction [Dimethyl Sulfoxide results in increased cell differentiation]], in Erythrocytes, Abnormal, Tumor Cells, Cultured (PMID 7054181)
- [Ouabain co-treated with Monensin] promotes the reaction [Dimethyl Sulfoxide results in increased cell differentiation], in Erythrocytes, Abnormal, Tumor Cells, Cultured (PMID 7054181)
- Monensin results in decreased cellular hypotonic salinity response, in Bile Ducts, Epithelial Cells, Cell Line, Transformed (PMID 20827720)
- [Monensin results in decreased cellular hypotonic salinity response] which results in decreased secretion of Adenosine Triphosphate, in Bile Ducts, Epithelial Cells, Cell Line, Transformed (PMID 20827720)
- [Ouabain co-treated with Monensin] results in increased monoatomic ion transport, in Erythrocytes, Abnormal, Tumor Cells, Cultured (PMID 7054181)
- Monensin inhibits the reaction [oligomycin A results in increased negative regulation of ATP biosynthetic process], in Myocytes, Cardiac, Cell Line (PMID 28942281)
- Monensin inhibits the reaction [Oxygen deficiency results in increased negative regulation of ATP biosynthetic process], in Myocytes, Cardiac, Cell Line (PMID 28942281)
- Monensin results in decreased positive regulation of mitochondrial membrane potential, in Myocytes, Cardiac, Cell Line (PMID 28942281)
- Monensin results in decreased vesicle-mediated transport, in Bile Ducts, Epithelial Cells, Cell Line, Transformed (PMID 20827720)
- Monensin results in decreased viral life cycle, in Fibroblasts, Cell Line, Transformed (PMID 30918074)
